Organism: Anaeromyxobacter sp. (strain Fw109-5)

Sub-pathway: glycine from L-serine
Step 1 of 1: Serine hydroxymethyltransferase, gene glyA (Anae109_2733), UniProt A7HDY8, EC 2.1.2.1
  (6R)-5,10-methylene-5,6,7,8-tetrahydrofolate + glycine + H2O = (6S)-5,6,7,8-tetrahydrofolate + L-serine [RHEA:15481]
  Cofactors: pyridoxal 5'-phosphate
  Location: Cytoplasm
  Function: Catalyzes the reversible interconversion of serine and glycine with tetrahydrofolate (THF) serving as the one-carbon carrier. This reaction serves as the major source of one-carbon groups required for the biosynthesis of purines, thymidylate, methionine, and other important biomolecules. Also exhibits THF-independent aldolase activity toward beta-hydroxyamino acids, producing glycine and aldehydes, via a retro-aldol mechanism.
  Evidence for the pathway: by sequence model

Pathway: glycine biosynthesis (amino-acid biosynthesis) in Anaeromyxobacter sp. (strain Fw109-5).
